Data on one enzyme class from the literature (BRENDA)
Reaction: 6-amino-6-deoxyfutalosine + H2O = dehypoxanthine futalosine + adenine

Natural substrates and products:
- 5'-methylthioadenosine/S-adenosylhomocysteine nucleosidase is a multifunctional enzyme that catalyzes the hydrolysis of the N-ribosidic bond of at least four different adenosine-based metabolites: S-adenosyl-L-homocysteine, 5'-methylthioadenosine, 5'-deoxyadenosine, and 6-amino-6-deoxyfutalosine; Helicobacter pylori [Mishra 2012]
- 6-amino-6-deoxyfutalosine + H2O -> adenine + dehypoxanthinyl futalosine; Helicobacter pylori [Kim 2014]
- 6-amino-6-deoxyfutalosine + H2O -> dehypoxanthine futalosine + adenine; Escherichia coli, Helicobacter pylori, Staphylococcus aureus, Neisseria meningitidis [Siu 2011, Arakawa 2011, Ronning 2010, Kim 2014, Mishra 2012, Wang 2014, Clinch 2012, Evans 2018]
- 6-amino-6-deoxyfutalosine + H2O -> dehypoxanthine futalosine + adenine (the enzyme is part of a modified futalosine pathway for menaquinone biosynthesis); Campylobacter jejuni, Campylobacter jejuni NCTC 11168 [Li 2011]

Substrates and products:
- no activity toward 5'-methylthioinosine, 5'-isobutylthioinosine, 5'-isobutylthio-3-deaza-adenosine, 5'-methylthio-3-deaza-adenosine, 5'-chloroformycin, 5'-methylthioformycin, 5'-ethylthiotubercidin, S-tubercidinylhomocysteine, S-inosyl-L-homocysteine, S-guanosyl-L-homocysteine, S-cytidylhomocysteine, S-8-aza adenosyl-L-homocysteine, S-n-methyl-3-deaza-adenosyl-L-homocysteine, S-n6-dimethyl-3-deaza-adenosyl-L-homocysteine, sinefungin, S-adenosyl-L-homocysteine dialdehyde, and acyclic adenosyl-L-homocysteine; Escherichia coli [Della Ragione 1985]
- 5'-butylthioadenosine + H2O -> ?; Arabidopsis thaliana [Siu 2008]
- 5'-chloroadenosine + H2O -> ?; Arabidopsis thaliana [Siu 2008]
- 5'-deoxyadenosine + H2O -> adenine + 5-deoxyribose; Campylobacter jejuni subsp. jejuni serotype O:2, Campylobacter jejuni subsp. jejuni serotype O:2 ATCC 700819 [Ducati 2018]
- 5'-iodoadenosine + H2O -> ?; Arabidopsis thaliana [Siu 2008]
- 5'-isobutylthioadenosine + H2O -> ?; Arabidopsis thaliana [Siu 2008]
- 5'-methylthioadenosine + H2O -> ?; Arabidopsis thaliana [Siu 2008]
- 5'-methylthioadenosine + H2O -> adenine + S-methyl-5'-thioribose; Campylobacter jejuni subsp. jejuni serotype O:2, Campylobacter jejuni subsp. jejuni serotype O:2 ATCC 700819 [Ducati 2018]
- 5'-phenylthioadenosine + H2O -> ?; Arabidopsis thaliana [Siu 2008]
- 5,5'-dithiobis-2-nitrobenzoic acid + H2O -> ?; Staphylococcus aureus [Wang 2014]
- 6-amino-6-deoxyfutalosine + H2O -> adenine + dehypoxanthinyl futalosine; Campylobacter jejuni subsp. jejuni serotype O:2, Campylobacter jejuni subsp. jejuni serotype O:2 ATCC 700819 [Ducati 2018]
- 6-amino-6-deoxyfutalosine + H2O -> dehypoxanthine futalosine + adenine; Helicobacter pylori [Banco 2016]
- 6-amino-6-deoxyfutalosine + H2O -> dehypoxanthine futalosine + adenine (6-amino-6-deoxyfutalosine i.e. 3-[3-[(2R,3S,4R,5R)-5-(6-amino-9H-purin-9-yl)-3,4-dihydroxytetrahydrofuran-2-yl]propanoyl]benzoate. The activity with futalosine ist 2% compared to the activity with 6-amino-6-deoxyfutalosine. The enzyme also has the activity of EC 3.2.2.9, adenosylhomocysteine nucleosidase; product: dehypoxanthine futalosine i.e. 3-[3-[(2R,3S,4R)-3,4,5-trihydroxytetrahydrofuran-2-yl]propanoyl]benzoate); Campylobacter jejuni, Campylobacter jejuni NCTC 11168 [Li 2011]
- adenosine + H2O -> ?; Arabidopsis thaliana [Siu 2008]
- adenosine + H2O -> adenine + D-ribose; Campylobacter jejuni subsp. jejuni serotype O:2, Campylobacter jejuni subsp. jejuni serotype O:2 ATCC 700819 [Ducati 2018]
- deaminated S-adenosyl-L-homocysteine + H2O -> ? (33% activity compared to 5'-methylthioadenosine); Escherichia coli [Della Ragione 1985]
- decarboxylated S-adenosyl-L-homocysteine + H2O -> ? (18% activity compared to 5'-methylthioadenosine); Escherichia coli [Della Ragione 1985]
- S-2-aza-adenosyl-L-homocysteine + H2O -> ? (27% activity compared to 5'-methylthioadenosine); Escherichia coli [Della Ragione 1985]
- S-5'-adenosyl-L-homocysteine + H2O -> adenine + S-ribosyl-L-homocysteine; Campylobacter jejuni subsp. jejuni serotype O:2, Campylobacter jejuni subsp. jejuni serotype O:2 ATCC 700819 [Ducati 2018]
- S-adenosyl-D-homocysteine + H2O -> ? (26% activity compared to 5'-methylthioadenosine); Escherichia coli [Della Ragione 1985]

Inhibitors (-):
- not inhibited by 5'-methylthioinosine, S-inosyl-L-homocysteine, S-guanosyl-L-homocysteine, S-N6-methyl-3-deaza-adenosyl-L-homocysteine, S-adenosyl-L-homocysteine dialdehyde, acyclic adenosyl-L-homocysteine, S-cytidylhomocysteine, hypoxanthine, guanine, and AMP; Escherichia coli [Della Ragione 1985]
- (1S)-1-(9-deazaadenin-9-yl)-1,4-dideoxy-1,4-imino-5-methylthio-D-ribitol; Escherichia coli, Neisseria meningitidis [Clinch 2012]
- (2R)-2-[[(4-amino-5H-pyrrolo[3,2-d]pyrimidin-7-yl)methyl]amino]-3-(methylsulfanyl)propan-1-ol; Escherichia coli, Neisseria meningitidis [Clinch 2012]
- (2R)-2-[[(4-amino-5H-pyrrolo[3,2-d]pyrimidin-7-yl)methyl]amino]-3-[(hydroxymethyl)sulfanyl]propan-1-ol; Escherichia coli [Clinch 2012]
- (2R,3R)-2-([[(4-amino-5H-pyrrolo[3,2-d]pyrimidin-7-yl)methyl](methyl)amino]methyl)-4-(methylsulfanyl)butane-1,3-diol; Escherichia coli, Neisseria meningitidis [Clinch 2012]
- (2R,3R)-2-[[(4-amino-5H-pyrrolo[3,2-d]pyrimidin-7-yl)methyl]amino]-4-(methylsulfanyl)butane-1,3-diol; Escherichia coli, Neisseria meningitidis [Clinch 2012]
- (2R,3S)-2-[[(4-amino-5H-pyrrolo[3,2-d]pyrimidin-7-yl)methyl]amino]-4-(methylsulfanyl)butane-1,3-diol; Escherichia coli, Neisseria meningitidis [Clinch 2012]
- (2R,3S)-4-[[(4-amino-5H-pyrrolo[3,2-d]pyrimidin-7-yl)methyl](methyl)amino]-3-[(methylsulfanyl)methyl]butane-1,2-diol; Escherichia coli, Neisseria meningitidis [Clinch 2012]
- (2S)-1-[[(4-amino-5H-pyrrolo[3,2-d]pyrimidin-7-yl)methyl]amino]-3-(methylsulfanyl)propan-2-ol; Escherichia coli, Neisseria meningitidis [Clinch 2012]
- (2S)-2-[[(1S)-1-(4-amino-5H-pyrrolo[3,2-d]pyrimidin-7-yl)-2-hydroxyethyl]amino]-3-(methylsulfanyl)propan-1-ol; Escherichia coli, Neisseria meningitidis [Clinch 2012]
- (2S)-2-[[(4-amino-5H-pyrrolo[3,2-d]pyrimidin-7-yl)methyl]amino]-3-[(hydroxymethyl)sulfanyl]propan-1-ol; Escherichia coli [Clinch 2012]
- (2S,3R)-1-[[(4-amino-5H-pyrrolo[3,2-d]pyrimidin-7-yl)methyl](methyl)amino]-4-(methylsulfanyl)butane-2,3-diol; Escherichia coli, Neisseria meningitidis [Clinch 2012]
- (2S,3R)-2-[[(4-amino-5H-pyrrolo[3,2-d]pyrimidin-7-yl)methyl]amino]-4-(methylsulfanyl)butane-1,3-diol; Escherichia coli, Neisseria meningitidis [Clinch 2012]
- (2S,3R)-N-[(4-amino-5H-pyrrolo[3,2-d]pyrimidin-7-yl)methyl]-3,4-dihydroxy-2-[(methylsulfanyl)methyl]butan-1-aminium trifluoroacetate; Escherichia coli, Neisseria meningitidis [Clinch 2012]
- (2S,3S)-2-[[(4-amino-5H-pyrrolo[3,2-d]pyrimidin-7-yl)methyl]amino]-4-(methylsulfanyl)butane-1,3-diol; Escherichia coli, Neisseria meningitidis [Clinch 2012]
- (3R,4S)-1-[(4-amino-5H-pyrrolo[3,2-d]pyrimidin-7-yl)methyl]-4-[(butylsulfanyl)methyl]pyrrolidin-3-ol (transition state analogue, compound inhibits bacterial growth with IC50 values in the low micromolar range); Campylobacter jejuni subsp. jejuni serotype O:2 [Ducati 2018]
- (3R,4S)-1-[(4-amino-5H-pyrrolo[3,2-d]pyrimidin-7-yl)methyl]-4-[(hexylsulfanyl)methyl]pyrrolidin-3-ol (transition state analogue, compound inhibits bacterial growth with IC50 values in the low micromolar range); Campylobacter jejuni subsp. jejuni serotype O:2 [Ducati 2018]
- (3R,4S)-1-[(4-amino-5H-pyrrolo[3,2-d]pyrimidin-7-yl)methyl]-4-[[(2,3-dihydropyrazin-2-yl)sulfanyl]methyl]pyrrolidin-3-ol (transition state analogue, compound inhibits bacterial growth with IC50 values in the low micromolar range); Campylobacter jejuni subsp. jejuni serotype O:2 [Ducati 2018]
- (3R,4S)-1-[(9-deazaadenin-9-yl)methyl]3-hydroxy-4-methylthiomethylpyrrolidine; Escherichia coli, Neisseria meningitidis [Clinch 2012]
- 2-[[(4-amino-5H-pyrrolo[3,2-d]pyrimidin-7-yl)methyl]amino]-2-[(methylsulfanyl)methyl]propane-1,3-diol; Escherichia coli, Neisseria meningitidis [Clinch 2012]
- 2-[[(4-amino-5H-pyrrolo[3,2-d]pyrimidin-7-yl)methyl]amino]-3-(methylsulfanyl)propan-1-ol; Escherichia coli, Neisseria meningitidis [Clinch 2012]
- 5'-Chloroformycin (powerful inhibitor); Escherichia coli [Della Ragione 1985]
- 5'-isobutylthio-3-deaza-adenosine (poor inhibitor); Escherichia coli [Della Ragione 1985]
- 5'-Isobutylthioinosine; Escherichia coli [Della Ragione 1985]
- 5'-methylthio-3-deaza-adenosine (poor inhibitor); Escherichia coli [Della Ragione 1985]
- 5'-Methylthioformycin (powerful inhibitor); Escherichia coli [Della Ragione 1985]
- 5'-methylthiotubercidin (powerful inhibitor); Escherichia coli [Della Ragione 1985]
- 5'-n-butylthioinosine; Escherichia coli [Della Ragione 1985]
- adenine (poor inhibitor); Escherichia coli [Della Ragione 1985]
- methylthio-DADMe-immucillin-A (i.e. (3R,4S)-1-[(4-amino-5H-pyrrolo[3,2-d]pyrimidin-7-yl)methyl]-4-[(methylsulfanyl)methyl]pyrrolidin-3-ol); Staphylococcus aureus [Wang 2014]
- S-8-aza-adenosyl-L-homocysteine (powerful inhibitor); Escherichia coli [Della Ragione 1985]
- S-adenosyl-L-homocysteine sulfoxide (poor inhibitor); Escherichia coli [Della Ragione 1985]
- S-formycinylhomocysteine (powerful inhibitor); Escherichia coli [Della Ragione 1985]
- S-N6-dimethyl-3-deaza-adenosyl-L-homocysteine (poor inhibitor); Escherichia coli [Della Ragione 1985]
- S-Tubercidinylhomocysteine (powerful inhibitor); Escherichia coli [Della Ragione 1985]
- sinefungin (poor inhibitor); Escherichia coli [Della Ragione 1985]
- Tris (weak inhibitor, about 20% residual activity at 250 mM); Helicobacter pylori [Ronning 2010]

Ki:
- 0.000000002 mM for (3R,4S)-1-[(9-deazaadenin-9-yl)methyl]3-hydroxy-4-methylthiomethylpyrrolidine (pH and temperature not specified in the publication); Escherichia coli [Clinch 2012]
- 0.00000008 mM for (1S)-1-(9-deazaadenin-9-yl)-1,4-dideoxy-1,4-imino-5-methylthio-D-ribitol (pH and temperature not specified in the publication); Escherichia coli [Clinch 2012]
- 0.00000014 mM for (3R,4S)-1-[(9-deazaadenin-9-yl)methyl]3-hydroxy-4-methylthiomethylpyrrolidine (pH and temperature not specified in the publication); Neisseria meningitidis [Clinch 2012]
- 0.00000023 mM for (2R)-2-[[(4-amino-5H-pyrrolo[3,2-d]pyrimidin-7-yl)methyl]amino]-3-[(hydroxymethyl)sulfanyl]propan-1-ol (pH and temperature not specified in the publication); Escherichia coli [Clinch 2012]
- 0.00000036 mM for (1S)-1-(9-deazaadenin-9-yl)-1,4-dideoxy-1,4-imino-5-methylthio-D-ribitol (pH and temperature not specified in the publication); Neisseria meningitidis [Clinch 2012]
- 0.00000036 mM for 2-[[(4-amino-5H-pyrrolo[3,2-d]pyrimidin-7-yl)methyl]amino]-3-(methylsulfanyl)propan-1-ol (pH and temperature not specified in the publication); Escherichia coli [Clinch 2012]
- 0.0000008 mM for (2R)-2-[[(4-amino-5H-pyrrolo[3,2-d]pyrimidin-7-yl)methyl]amino]-3-(methylsulfanyl)propan-1-ol (pH and temperature not specified in the publication); Neisseria meningitidis [Clinch 2012]
- 0.0000008 mM for (2R,3S)-2-[[(4-amino-5H-pyrrolo[3,2-d]pyrimidin-7-yl)methyl]amino]-4-(methylsulfanyl)butane-1,3-diol (pH and temperature not specified in the publication); Escherichia coli [Clinch 2012]
- 0.0000009 mM for (2R,3S)-2-[[(4-amino-5H-pyrrolo[3,2-d]pyrimidin-7-yl)methyl]amino]-4-(methylsulfanyl)butane-1,3-diol (pH and temperature not specified in the publication); Neisseria meningitidis [Clinch 2012]
- 0.0000011 mM for (2S)-2-[[(4-amino-5H-pyrrolo[3,2-d]pyrimidin-7-yl)methyl]amino]-3-[(hydroxymethyl)sulfanyl]propan-1-ol (pH and temperature not specified in the publication); Escherichia coli [Clinch 2012]
- 0.0000012 mM for 2-[[(4-amino-5H-pyrrolo[3,2-d]pyrimidin-7-yl)methyl]amino]-3-(methylsulfanyl)propan-1-ol (pH and temperature not specified in the publication); Neisseria meningitidis [Clinch 2012]
- 0.0000017 mM for (2R)-2-[[(4-amino-5H-pyrrolo[3,2-d]pyrimidin-7-yl)methyl]amino]-3-(methylsulfanyl)propan-1-ol (pH and temperature not specified in the publication); Escherichia coli [Clinch 2012]
- 0.0000018 mM for (2S,3S)-2-[[(4-amino-5H-pyrrolo[3,2-d]pyrimidin-7-yl)methyl]amino]-4-(methylsulfanyl)butane-1,3-diol (pH and temperature not specified in the publication); Neisseria meningitidis [Clinch 2012]
- 0.0000021 mM for (2S,3S)-2-[[(4-amino-5H-pyrrolo[3,2-d]pyrimidin-7-yl)methyl]amino]-4-(methylsulfanyl)butane-1,3-diol (pH and temperature not specified in the publication); Escherichia coli [Clinch 2012]
- 0.0000033 mM for (3R,4S)-1-[(4-amino-5H-pyrrolo[3,2-d]pyrimidin-7-yl)methyl]-4-[(hexylsulfanyl)methyl]pyrrolidin-3-ol (pH 7.4, 25°C); Campylobacter jejuni subsp. jejuni serotype O:2 [Ducati 2018]
- 0.0000039 mM for (2S,3R)-2-[[(4-amino-5H-pyrrolo[3,2-d]pyrimidin-7-yl)methyl]amino]-4-(methylsulfanyl)butane-1,3-diol (pH and temperature not specified in the publication); Escherichia coli [Clinch 2012]
- 0.000004 mM for 2-[[(4-amino-5H-pyrrolo[3,2-d]pyrimidin-7-yl)methyl]amino]-2-[(methylsulfanyl)methyl]propane-1,3-diol (pH and temperature not specified in the publication); Neisseria meningitidis [Clinch 2012]
- 0.0000041 mM for (3R,4S)-1-[(4-amino-5H-pyrrolo[3,2-d]pyrimidin-7-yl)methyl]-4-[(butylsulfanyl)methyl]pyrrolidin-3-ol (pH 7.4, 25°C); Campylobacter jejuni subsp. jejuni serotype O:2 [Ducati 2018]
- 0.000005 mM for (2S,3R)-N-[(4-amino-5H-pyrrolo[3,2-d]pyrimidin-7-yl)methyl]-3,4-dihydroxy-2-[(methylsulfanyl)methyl]butan-1-aminium trifluoroacetate (pH and temperature not specified in the publication); Neisseria meningitidis [Clinch 2012]
- 0.0000057 mM for (3R,4S)-1-[(4-amino-5H-pyrrolo[3,2-d]pyrimidin-7-yl)methyl]-4-[[(2,3-dihydropyrazin-2-yl)sulfanyl]methyl]pyrrolidin-3-ol (pH 7.4, 25°C); Campylobacter jejuni subsp. jejuni serotype O:2 [Ducati 2018]
- 0.0000058 mM for 2-[[(4-amino-5H-pyrrolo[3,2-d]pyrimidin-7-yl)methyl]amino]-2-[(methylsulfanyl)methyl]propane-1,3-diol (pH and temperature not specified in the publication); Escherichia coli [Clinch 2012]
- 0.000006 mM for (2S,3R)-2-[[(4-amino-5H-pyrrolo[3,2-d]pyrimidin-7-yl)methyl]amino]-4-(methylsulfanyl)butane-1,3-diol (pH and temperature not specified in the publication); Neisseria meningitidis [Clinch 2012]
- 0.000009 mM for (2S,3R)-N-[(4-amino-5H-pyrrolo[3,2-d]pyrimidin-7-yl)methyl]-3,4-dihydroxy-2-[(methylsulfanyl)methyl]butan-1-aminium trifluoroacetate (pH and temperature not specified in the publication); Escherichia coli [Clinch 2012]
- 0.0000097 mM for S-formycinylhomocysteine (in 50 mM potassium phosphate buffer, pH 7.0, at 37°C); Escherichia coli [Della Ragione 1985]
- 0.00001 mM for (2R,3R)-2-[[(4-amino-5H-pyrrolo[3,2-d]pyrimidin-7-yl)methyl]amino]-4-(methylsulfanyl)butane-1,3-diol (pH and temperature not specified in the publication); Escherichia coli, Neisseria meningitidis [Clinch 2012]
- 0.000027 mM for 5'-Methylthioformycin (in 50 mM potassium phosphate buffer, pH 7.0, at 37°C); Escherichia coli [Della Ragione 1985]
- 0.000036 mM for (2S)-1-[[(4-amino-5H-pyrrolo[3,2-d]pyrimidin-7-yl)methyl]amino]-3-(methylsulfanyl)propan-2-ol (pH and temperature not specified in the publication); Neisseria meningitidis [Clinch 2012]
- 0.00004 mM for (2S)-1-[[(4-amino-5H-pyrrolo[3,2-d]pyrimidin-7-yl)methyl]amino]-3-(methylsulfanyl)propan-2-ol (pH and temperature not specified in the publication); Escherichia coli [Clinch 2012]
- 0.000047 mM for (2S)-2-[[(1S)-1-(4-amino-5H-pyrrolo[3,2-d]pyrimidin-7-yl)-2-hydroxyethyl]amino]-3-(methylsulfanyl)propan-1-ol (pH and temperature not specified in the publication); Neisseria meningitidis [Clinch 2012]
- 0.000061 mM for (2R,3S)-4-[[(4-amino-5H-pyrrolo[3,2-d]pyrimidin-7-yl)methyl](methyl)amino]-3-[(methylsulfanyl)methyl]butane-1,2-diol (pH and temperature not specified in the publication); Neisseria meningitidis [Clinch 2012]
- 0.000085 mM for (2S,3R)-1-[[(4-amino-5H-pyrrolo[3,2-d]pyrimidin-7-yl)methyl](methyl)amino]-4-(methylsulfanyl)butane-2,3-diol (pH and temperature not specified in the publication); Neisseria meningitidis [Clinch 2012]
- 0.000132 mM for (2R,3R)-2-([[(4-amino-5H-pyrrolo[3,2-d]pyrimidin-7-yl)methyl](methyl)amino]methyl)-4-(methylsulfanyl)butane-1,3-diol (pH and temperature not specified in the publication); Neisseria meningitidis [Clinch 2012]
- 0.000202 mM for (2S,3R)-1-[[(4-amino-5H-pyrrolo[3,2-d]pyrimidin-7-yl)methyl](methyl)amino]-4-(methylsulfanyl)butane-2,3-diol (pH and temperature not specified in the publication); Escherichia coli [Clinch 2012]
- 0.000322 mM for 5'-Chloroformycin (in 50 mM potassium phosphate buffer, pH 7.0, at 37°C); Escherichia coli [Della Ragione 1985]
- 0.000401 mM for (2R,3R)-2-([[(4-amino-5H-pyrrolo[3,2-d]pyrimidin-7-yl)methyl](methyl)amino]methyl)-4-(methylsulfanyl)butane-1,3-diol (pH and temperature not specified in the publication); Escherichia coli [Clinch 2012]
- 0.000928 mM for S-8-aza-adenosyl-L-homocysteine (in 50 mM potassium phosphate buffer, pH 7.0, at 37°C); Escherichia coli [Della Ragione 1985]
- 0.00172 mM for (2S)-2-[[(1S)-1-(4-amino-5H-pyrrolo[3,2-d]pyrimidin-7-yl)-2-hydroxyethyl]amino]-3-(methylsulfanyl)propan-1-ol (pH and temperature not specified in the publication); Escherichia coli [Clinch 2012]
- 0.0019 mM for S-Tubercidinylhomocysteine (in 50 mM potassium phosphate buffer, pH 7.0, at 37°C); Escherichia coli [Della Ragione 1985]
- 0.0023 mM for (2R,3S)-4-[[(4-amino-5H-pyrrolo[3,2-d]pyrimidin-7-yl)methyl](methyl)amino]-3-[(methylsulfanyl)methyl]butane-1,2-diol (pH and temperature not specified in the publication); Escherichia coli [Clinch 2012]
- 0.0041 mM for 5'-methylthiotubercidin (in 50 mM potassium phosphate buffer, pH 7.0, at 37°C); Escherichia coli [Della Ragione 1985]

IC50:
- 0.00002 mM for S-formycinylhomocysteine (in 50 mM potassium phosphate buffer, pH 7.0, at 37°C); Escherichia coli [Della Ragione 1985]
- 0.00006 mM for 5'-Methylthioformycin (in 50 mM potassium phosphate buffer, pH 7.0, at 37°C); Escherichia coli [Della Ragione 1985]
- 0.0004 mM for 5'-Chloroformycin (in 50 mM potassium phosphate buffer, pH 7.0, at 37°C); Escherichia coli [Della Ragione 1985]
- 0.0018 mM for S-8-aza-adenosyl-L-homocysteine (in 50 mM potassium phosphate buffer, pH 7.0, at 37°C); Escherichia coli [Della Ragione 1985]
- 0.0032 mM for S-Tubercidinylhomocysteine (in 50 mM potassium phosphate buffer, pH 7.0, at 37°C); Escherichia coli [Della Ragione 1985]
- 0.0077 mM for 5'-methylthiotubercidin (in 50 mM potassium phosphate buffer, pH 7.0, at 37°C); Escherichia coli [Della Ragione 1985]
- 0.013 mM for 5'-isobutylthio-3-deaza-adenosine (in 50 mM potassium phosphate buffer, pH 7.0, at 37°C); Escherichia coli [Della Ragione 1985]
- 0.02 mM for S-N6-dimethyl-3-deaza-adenosyl-L-homocysteine (in 50 mM potassium phosphate buffer, pH 7.0, at 37°C); Escherichia coli [Della Ragione 1985]
- 0.024 mM for sinefungin (in 50 mM potassium phosphate buffer, pH 7.0, at 37°C); Escherichia coli [Della Ragione 1985]
- 0.069 mM for S-adenosyl-L-homocysteine sulfoxide (in 50 mM potassium phosphate buffer, pH 7.0, at 37°C); Escherichia coli [Della Ragione 1985]
- 0.079 mM for 5'-methylthio-3-deaza-adenosine (in 50 mM potassium phosphate buffer, pH 7.0, at 37°C); Escherichia coli [Della Ragione 1985]
- 0.094 mM for 5'-n-butylthioinosine (in 50 mM potassium phosphate buffer, pH 7.0, at 37°C); Escherichia coli [Della Ragione 1985]
- 0.132 mM for 5'-Isobutylthioinosine (in 50 mM potassium phosphate buffer, pH 7.0, at 37°C); Escherichia coli [Della Ragione 1985]
- 0.216 mM for adenine (in 50 mM potassium phosphate buffer, pH 7.0, at 37°C); Escherichia coli [Della Ragione 1985]

KM:
- 0.001 mM for 6-amino-6-deoxyfutalosine (pH 7, 25°C); Campylobacter jejuni [Li 2011]
- 0.0035 mM for 6-amino-6-deoxyfutalosine (pH 7.4, 25°C); Campylobacter jejuni subsp. jejuni serotype O:2 [Ducati 2018]
- 0.0071 mM for 5'-methylthioadenosine (pH 7.4, 25°C); Campylobacter jejuni subsp. jejuni serotype O:2 [Ducati 2018]
- 0.0075 mM for adenosine (pH 7.4, 25°C); Campylobacter jejuni subsp. jejuni serotype O:2 [Ducati 2018]
- 0.0122 mM for S-5'-adenosyl-L-homocysteine (pH 7.4, 25°C); Campylobacter jejuni subsp. jejuni serotype O:2 [Ducati 2018]
- 0.0214 mM for 5'-deoxyadenosine (pH 7.4, 25°C); Campylobacter jejuni subsp. jejuni serotype O:2 [Ducati 2018]

kcat:
- 0.27 s-1 for 6-amino-6-deoxyfutalosine (pH 7.4, 25°C); Campylobacter jejuni subsp. jejuni serotype O:2 [Ducati 2018]
- 0.3 s-1 for adenosine (pH 7.4, 25°C); Campylobacter jejuni subsp. jejuni serotype O:2 [Ducati 2018]
- 0.53 s-1 for 6-amino-6-deoxyfutalosine (pH 7, 25°C); Campylobacter jejuni [Li 2011]
- 0.55 s-1 for S-5'-adenosyl-L-homocysteine (pH 7.4, 25°C); Campylobacter jejuni subsp. jejuni serotype O:2 [Ducati 2018]
- 0.8 s-1 for 5'-methylthioadenosine (pH 7.4, 25°C); Campylobacter jejuni subsp. jejuni serotype O:2 [Ducati 2018]
- 0.92 s-1 for 5'-deoxyadenosine (pH 7.4, 25°C); Campylobacter jejuni subsp. jejuni serotype O:2 [Ducati 2018]

kcat/KM:
- 113 mM-1 s-1 for 5'-methylthioadenosine (pH 7.4, 25°C); Campylobacter jejuni subsp. jejuni serotype O:2 [Ducati 2018]
- 40 mM-1 s-1 for adenosine (pH 7.4, 25°C); Campylobacter jejuni subsp. jejuni serotype O:2 [Ducati 2018]
- 43 mM-1 s-1 for 5'-deoxyadenosine (pH 7.4, 25°C); Campylobacter jejuni subsp. jejuni serotype O:2 [Ducati 2018]
- 46 mM-1 s-1 for S-5'-adenosyl-L-homocysteine (pH 7.4, 25°C); Campylobacter jejuni subsp. jejuni serotype O:2 [Ducati 2018]
- 78 mM-1 s-1 for 6-amino-6-deoxyfutalosine (pH 7.4, 25°C); Campylobacter jejuni subsp. jejuni serotype O:2 [Ducati 2018]

Specific activity:
- 0.38 µmol/min/mg (using adenosine as substrate, at pH 6.0 and 22°C); Arabidopsis thaliana [Siu 2008]
- 0.83 µmol/min/mg (using 5'-chloroadenosine as substrate, at pH 6.0 and 22°C); Arabidopsis thaliana [Siu 2008]
- 1.06 µmol/min/mg (using 5'-iodoadenosine as substrate, at pH 6.0 and 22°C); Arabidopsis thaliana [Siu 2008]
- 1.5 µmol/min/mg (using 5'-butylthioadenosine as substrate, at pH 6.0 and 22°C); Arabidopsis thaliana [Siu 2008]
- 1.98 µmol/min/mg (using 5'-isobutylthioadenosine as substrate, at pH 6.0 and 22°C); Arabidopsis thaliana [Siu 2008]
- 2.44 µmol/min/mg (using 5'-phenylthioadenosine as substrate, at pH 6.0 and 22°C); Arabidopsis thaliana [Siu 2008]
- 6.25 µmol/min/mg (using 5'-methylthioadenosine as substrate, at pH 6.0 and 22°C); Arabidopsis thaliana [Siu 2008]

Function:
- physiological function (the enzyme is part of a modified futalosine pathway for menaquinone biosynthesis); Campylobacter jejuni [Li 2011]

Variants:
- D198N (inactive); Helicobacter pylori [Mishra 2012, Banco 2016]
- D199A (active-site mutant); Helicobacter pylori [Kim 2014]
- D199A (inactive); Helicobacter pylori [Kim 2014]
- D199N (active-site mutant); Helicobacter pylori [Kim 2014]
- D199N (the mutant shows residual activity); Helicobacter pylori [Kim 2014]
- E14Q (active-site mutant); Helicobacter pylori [Kim 2014]
- E14Q (the mutant shows residual activity); Helicobacter pylori [Kim 2014]
- E173Q (inactive); Staphylococcus aureus [Wang 2014]
- F104C/C186S (the mutations give an enzyme with steady-state kinetic properties similar to the native enzyme); Staphylococcus aureus [Wang 2014]

Subunits:
- x * 27462, isoform MATN2, calculated from amino acid sequence; Arabidopsis thaliana [Siu 2008]
- homodimer; Staphylococcus aureus [Wang 2014]
- homodimer (x-ray crystallography); Helicobacter pylori [Ronning 2010, Kim 2014]

Molecular weight:
- 27462 Da (x * 27462, isoform MATN2, calculated from amino acid sequence); Arabidopsis thaliana [Siu 2008]

pH optimum:
- 6; Arabidopsis thaliana [Siu 2008]
- 7 (assay at); Campylobacter jejuni [Li 2011]

Temperature optimum:
- 25 °C (assay at); Campylobacter jejuni [Li 2011]

Thermal stability:
- 60 °C (the enzyme is rapidly inactivated after exposure for 15 min at 60°C); Escherichia coli [Della Ragione 1985]

Storage:
- -20°C, 50 mM potassium phosphate buffer (pH 7.0), at least 2 months, no significant loss of activity; Escherichia coli [Della Ragione 1985]

Crystal structure:
- enzyme only or in complex with formycin A or adenine, hanging drop vapor diffusion method, using 0.1 M Tris pH 8.5 and 16% (w/v) polyethyleneglycol 8000, at 18°C; Helicobacter pylori [Ronning 2010]
- hanging drop vapor diffusion method, mutants E14Q (0.1 M HEPES pH 7.5, 25% (w/v) PEG 3350, 0.2 M NaCl), D199N (0.1 M bis-Tris pH 5.5, 25% (w/v) PEG 3350, 0.2 M MgCl2-6H2O) and D199A (0.1 M bis-tris pH 6.5, 25% (w/v) PEG 3350, 0.2 M Li2SO4-H2O); Helicobacter pylori [Kim 2014]
- hanging drop vapor diffusion method. Inactive D198N mutant bound to 5'-methylthioadenosine using 0.2 M magnesium chloride, 0.1 M HEPES (pH 7.5), and 25% (w/v) PEG 3350; Helicobacter pylori [Mishra 2012]
- structure of apoenzyme at 1.25 A, and five enzyme complexes with transition-state analogues at 1.42 to 1.95 A resolution. Inhibitor binding induces a loop movement to create a closed catalytic site with Asp196 and Ile152 providing purine leaving group activation and Arg192 and Glu12 activating the water nucleophile; Campylobacter jejuni subsp. jejuni serotype O:2 [Ducati 2018]
- structures of wild-type cocrystallized with S-adenosylhomocysteine, formycin A, and (3R,4S)-4-(4-chlorophenylthiomethyl)-1-[(9-deazaadenin-9-yl)methyl]-3-hydroxypyrrolidine as well as one structure of inactive variant D198N cocrystallized with S-adenosylhomocysteine. Mechanism of D198 pKa elevation is through the sharing of a proton with atom N7 of the adenine moiety possessing unconventional hydrogen-bond geometry; Helicobacter pylori [Banco 2016]
- wild type and mutant enzymes E14Q, D199N, and D199A, sitting drop vapor diffusion method, using 4.0 M NaH2PO4/K2HPO4 pH 7.0 (wild type), 0.1 M HEPES pH 7.5, 25% PEG 3350, 0.2 M NaCl (E14Q), 0.1 M bis-Tris pH 5.5, 25% (w/v) PEG 3350, 0.2 M MgCl2-6H2O (D199N), and 0.1 M bis-Tris pH 6.5, 25% (w/v) PEG 3350, 0.2 M Li2SO4-H2O (D199A); Helicobacter pylori [Kim 2014]

Cloning:
- expressed in Escherichia coli BL21 Codon+ cells; Arabidopsis thaliana [Siu 2008]
- expressed in Escherichia coli BL21(DE3) cells; Escherichia coli, Helicobacter pylori, Staphylococcus aureus [Siu 2011, Kim 2014, Wang 2014]
- expressed in Escherichia coli BL21(DE3) Rosetta cells; Helicobacter pylori [Mishra 2012]
- expression in Escherichia coli; Campylobacter jejuni subsp. jejuni serotype O:2 [Ducati 2018]
- expression in Escherichia coli as a His-tagged protein; Campylobacter jejuni [Li 2011]

Purification:
- ammonium sulfate precipitation, DEAE-Sephadex gel filtration, hydroxyapatite column chromatography, S-formycinylhomocysteine-Sepharose column chromatography, and Sephacryl S-200 gel filtration; Escherichia coli [Della Ragione 1985]
- HisTrap column chromatography; Helicobacter pylori [Kim 2014]
- HisTrap column chromatography and Superdex 200 gel filtration; Helicobacter pylori [Ronning 2010, Mishra 2012]
- HisTrap column chromatography and Superdex 75 gel filtration; Helicobacter pylori [Kim 2014]
- Ni-NTA affinity column chromatography and gel filtration; Escherichia coli [Siu 2011]
- Ni-NTA agarose column chromatography; Arabidopsis thaliana [Siu 2008]
- Ni-NTA column chromatography and Superdex 200 gel filtration; Staphylococcus aureus [Wang 2014]

Enzyme: EC 3.2.2.30: aminodeoxyfutalosine nucleosidase.
Class: Hydrolases > Glycosylases > Hydrolysing N-glycosyl compounds
Synonyms: 5'-methylthioadenosine/S-adenosylhomocysteine nucleosidase, 5'-methylthioadenosine/S-adenosylhomocysteine nucleosidase 2, adoHcy/MTA nucleosidase, AFL nucleosidase, aminofutalosine nucleosidase, Cj0117, futalosine hydrolase, methylthioadenosine nucleosidase, methylthioadenosine/S-adenosylhomocysteine nucleosidase, MqnB, MTAN, MTAN2, S-adenosylhomocysteine/5'-methylthioadenosine nucleosidase
BRENDA pathways: 1,4-dihydroxy-6-naphthoate biosynthesis; methionine metabolism; purine metabolism
KEGG pathways: Cysteine and methionine metabolism; Purine metabolism
MetaCyc pathways: 1,4-dihydroxy-6-naphthoate biosynthesis II; 5'-deoxyadenosine degradation II; L-cysteine biosynthesis VI (reverse transsulfuration); S-adenosyl-L-methionine salvage I; adenine and adenosine salvage II; autoinducer AI-2 biosynthesis I; autoinducer AI-2 biosynthesis II (Vibrio)
Protein:
- Escherichia coli, Arabidopsis thaliana, Helicobacter pylori, Staphylococcus aureus, Neisseria meningitidis [Della Ragione 1985, Siu 2008, Arakawa 2011, Mishra 2012, Wang 2014, Clinch 2012, Evans 2018]
- mtnN (O24915); Helicobacter pylori [Kim 2014]
- mtnN (P0AF12) (cf. EC 3.2.2.9); Escherichia coli [Siu 2011]
- mtnN (Q9ZMY2); Helicobacter pylori [Ronning 2010, Banco 2016]
- pfs (Q0PC20); Campylobacter jejuni, Campylobacter jejuni NCTC 11168, Campylobacter jejuni subsp. jejuni serotype O:2, Campylobacter jejuni subsp. jejuni serotype O:2 ATCC 700819 [Li 2011, Ducati 2018]
Names used:
- 5'-methylthioadenosine/S-adenosylhomocysteine nucleosidase; Escherichia coli, Helicobacter pylori [Siu 2011, Ronning 2010, Mishra 2012]
- 5'-methylthioadenosine/S-adenosylhomocysteine nucleosidase 2; Arabidopsis thaliana [Siu 2008]
- 6-amino-6-deoxyfutalosine hydrolase; Helicobacter pylori [Evans 2018]
- adoHcy/MTA nucleosidase; Escherichia coli [Della Ragione 1985]
- AFL nucleosidase; Campylobacter jejuni [Li 2011]
- aminofutalosine nucleosidase; Campylobacter jejuni [Li 2011]
- Cj0117; Campylobacter jejuni [Li 2011]
- futalosine hydrolase; Helicobacter pylori [Arakawa 2011]
- methylthioadenosine nucleosidase; Campylobacter jejuni, Helicobacter pylori, Staphylococcus aureus [Li 2011, Kim 2014, Wang 2014]
- methylthioadenosine/S-adenosylhomocysteine nucleosidase; Escherichia coli, Neisseria meningitidis [Clinch 2012]
- MqnB; Helicobacter pylori, Campylobacter jejuni [Arakawa 2011, Li 2011, Kim 2014]
- MTAN; Escherichia coli, Helicobacter pylori, Staphylococcus aureus, Neisseria meningitidis [Siu 2011, Ronning 2010, Kim 2014, Mishra 2012, Wang 2014, Clinch 2012, Banco 2016]
- MTAN2 (isoform); Arabidopsis thaliana [Siu 2008]
- MtnN; Helicobacter pylori [Banco 2016]
- S-adenosylhomocysteine/5'-methylthioadenosine nucleosidase; Escherichia coli [Della Ragione 1985]

References:
[Della Ragione 1985] Della Ragione, F.; Porcelli, M.; Carteni-Farina, M.; Zappia, V. Escherichia coli S-adenosylhomocysteine/5'-methylthioadenosine nucleosidasepurification, substrate specificity and mechanisms of action (1985), Biochem. J., 232, 335-341.
[Siu 2008] Siu, K.K.; Lee, J.E.; Sufrin, J.R.; Moffatt, B.A.; McMillan, M.; Cornell, K.A.; Isom, C.; Howell, P.L. Molecular determinants of substrate specificity in plant 5-methylthioadenosine nucleosidases (2008), J. Mol. Biol., 378, 112-128.
[Siu 2011] Siu, K.K.; Asmus, K.; Zhang, A.N.; Horvatin, C.; Li, S.; Liu, T.; Moffatt, B.; Woods, V.L.; Howell, P.L. Mechanism of substrate specificity in 5-methylthioadenosine/S-adenosylhomocysteine nucleosidases (2011), J. Struct. Biol., 173, 86-98.
[Arakawa 2011] Arakawa, C.; Kuratsu, M.; Furihata, K.; Hiratsuka, T.; Itoh, N.; Seto, H.; Dairi, T. Diversity of the early step of the futalosine pathway (2011), Antimicrob. Agents Chemother., 55, 913-916.
[Li 2011] Li, X.; Apel, D.; Gaynor, E.C.; Tanner, M.E. 5'-methylthioadenosine nucleosidase is implicated in playing a key role in a modified futalosine pathway for menaquinone biosynthesis in Campylobacter jejuni (2011), J. Biol. Chem., 286, 19392-19398.
[Ronning 2010] Ronning, D.R.; Iacopelli, N.M.; Mishra, V. Enzyme-ligand interactions that drive active site rearrangements in the Helicobacter pylori 5-methylthioadenosine/S-adenosylhomocysteine nucleosidase (2010), Protein Sci., 19, 2498-2510.
[Kim 2014] Kim, R.Q.; Offen, W.A.; Davies, G.J.; Stubbs, K.A. Structural enzymology of Helicobacter pylori methylthioadenosine nucleosidase in the futalosine pathway (2014), Acta Crystallogr. Sect. D, 70, 177-185.
[Mishra 2012] Mishra, V.; Ronning, D.R. Crystal structures of the Helicobacter pylori MTAN enzyme reveal specific interactions between S-adenosylhomocysteine and the 5-alkylthio binding subsite (2012), Biochemistry, 51, 9763-9772.
[Wang 2014] Wang, S.; Thomas, K.; Schramm, V.L. Catalytic site cooperativity in dimeric methylthioadenosine nucleosidase (2014), Biochemistry, 53, 1527-1535.
[Clinch 2012] Clinch, K.; Evans, G.B.; Froehlich, R.F.; Gulab, S.A.; Gutierrez, J.A.; Mason, J.M.; Schramm, V.L.; Tyler, P.C.; Woolhouse, A.D. Transition state analogue inhibitors of human methylthioadenosine phosphorylase and bacterial methylthioadenosine/S-adenosylhomocysteine nucleosidase incorporating acyclic ribooxacarbenium ion mimics (2012), Bioorg. Med. Chem., 20, 5181-5187.
[Ducati 2018] Ducati, R.G.; Harijan, R.K.; Cameron, S.A.; Tyler, P.C.; Evans, G.B.; Schramm, V.L. Transition-state analogues of Campylobacter jejuni 5'-methylthioadenosine nucleosidase (2018), ACS Chem. Biol., 13, 3173-3183 .
[Evans 2018] Evans, G.B.; Tyler, P.C.; Schramm, V.L. Immucillins in infectious diseases (2018), ACS Infect. Dis., 4, 107-117 .
[Banco 2016] Banco, M.T.; Mishra, V.; Ostermann, A.; Schrader, T.E.; Evans, G.B.; Kovalevsky, A.; Ronning, D.R. Neutron structures of the Helicobacter pylori 5-methylthioadenosine nucleosidase highlight proton sharing and protonation states (2016), Proc. Natl. Acad. Sci. USA, 113, 13756-13761 .